cholest-5-en-3 beta,7 alpha-diol
Rattus norvegicus, Comparative Toxicogenomics Database, MeSH C011724

Cholest-5-en-3 beta,7 alpha-diol results in decreased activity of protein:
- Adam17 (PMID 15591071)
- Hmgcr (PMID 9199277)

Cholest-5-en-3 beta,7 alpha-diol results in decreased secretion of protein:
- App (PMID 15591071)

Interactions in context:
- APP protein results in increased chemical synthesis of cholest-5-en-3 beta,7 alpha-diol (PMID 15591071)
- [Uranyl Nitrate results in decreased activity of CYP7A1 protein] which results in decreased chemical synthesis of cholest-5-en-3 beta,7 alpha-diol (PMID 20362056)

Effects on cell and tissue processes:
- cholest-5-en-3 beta,7 alpha-diol results in increased cell death, in Retinal Neurons (PMID 9472477)
- methyl-beta-cyclodextrin inhibits the reaction [cholest-5-en-3 beta,7 alpha-diol results in increased cell death], in Retinal Neurons (PMID 9472477)
- Vitamin E inhibits the reaction [cholest-5-en-3 beta,7 alpha-diol results in increased cell death], in Retinal Neurons (PMID 9472477)
